An enzyme

[Reaction]
* 3,4-dihydroxybenzoate + O2 = 3-carboxy-cis,cis-muconate

[Reactions in KEGG]
* Gallate + Oxygen <=> 2-Pyrone-4,6-dicarboxylate + H2O (R03549)
* 3,4-Dihydroxybenzoate + Oxygen <=> 3-Carboxy-cis,cis-muconate (R01631)

[Substrates]
* 3,4-dihydroxybenzoate; O2

[Products]
* 3-carboxy-cis,cis-muconate

[Pathways]
* Benzoate degradation (map00362)
* Polycyclic aromatic hydrocarbon degradation (map00624)
* Metabolic pathways (map01100)
* Microbial metabolism in diverse environments (map01120)

Name of this enzyme: protocatechuate 3,4-dioxygenase
EC 1.13.11.3
Class: Oxidoreductases > Acting on single donors with incorporation of molecular oxygen (oxygenases) > With incorporation of two atoms of oxygen
Systematic name: protocatechuate:oxygen 3,4-oxidoreductase (ring-opening)
Also called: protocatechuate oxygenase; protocatechuic acid oxidase; protocatechuic 3,4-dioxygenase; protocatechuic 3,4-oxygenase; protocatechuate:oxygen 3,4-oxidoreductase (decyclizing)

[Comment]
* Requires Fe3+. The enzyme, which participates in the degradation of aromatic compounds, catalyses the intradiol addition of both oxygen atoms from molecular oxygen, resulting in ortho-cleavage of the aromatic ring. The type of cleavage leads to mineralization via the intermediate 3-oxoadipate.

[Orthologs]
* protocatechuate 3,4-dioxygenase, beta subunit (pcaH, K00449)
* protocatechuate 3,4-dioxygenase, alpha subunit (pcaG, K00448)

[History]
* EC 1.13.11.3 created 1961 as EC 1.99.2.3, transferred 1965 to EC 1.13.1.3, transferred 1972 to EC 1.13.11.3

[References]
* Fujisawa H and Hayaishi O. Protocatechuate 3,4-dioxygenase. I. Crystallization and characterization. J Biol Chem 243:2673-81 (1968) PMID:4967959
* GROSS SR et al. The metabolism of protocatechuic acid by Neurospora. J Biol Chem 219:781-96 (1956) PMID:13319299
* STANIER RY and INGRAHAM JL. Protocatechuic acid oxidase. J Biol Chem 210:799-808 (1954) PMID:13211618
